BPIFA1: innate immunity interactions
Curated in InnateDB. Organism: Homo sapiens.

- NARG2 interacts with BPIFA1 (physical association). anti tag coimmunoprecipitation, epithelial cell, embryonic kidney cell line, PMID 26186194
- TMEM237 interacts with BPIFA1 (physical association). anti tag coimmunoprecipitation, epithelial cell, embryonic kidney cell line, PMID 26186194